Enzyme: beta-galactoside alpha-2,3-sialyltransferase
EC 2.4.3.4
Class: Transferases > Glycosyltransferases > Sialyltransferases
Systematic name: CMP-N-acetylneuraminate:beta-D-galactoside alpha-(2->3)-N-acetylneuraminyl-transferase
Also called: CMP-N-acetylneuraminate:beta-D-galactoside alpha-2,3-N-acetylneuraminyl-transferase

## Reaction
  CMP-N-acetylneuraminate + beta-D-galactosyl-(1->3)-N-acetyl-alpha-D-galactosaminyl-R = CMP + alpha-N-acetylneuraminyl-(2->3)-beta-D-galactosyl-(1->3)-N-acetyl-alpha-D-galactosaminyl-R

## Reactions in KEGG
  CMP-N-acetylneuraminate + beta-D-Galactosyl-1,3-N-acetyl-alpha-D-galactosaminyl-R <=> CMP + alpha-N-Acetylneuraminyl-2,3-beta-D-galactosyl-1,3-N-acetyl-alpha-D-galactosaminyl-R (R04590)
  CMP-N-acetylneuraminate + Thomsen-Friedenreich antigen <=> CMP + Sialyl T antigen (R05913)

## Substrates
  CMP-N-acetylneuraminate; beta-D-galactosyl-(1->3)-N-acetyl-alpha-D-galactosaminyl-R

## Products
  CMP; alpha-N-acetylneuraminyl-(2->3)-beta-D-galactosyl-(1->3)-N-acetyl-alpha-D-galactosaminyl-R

## Pathways
  Mucin type O-glycan biosynthesis (map00512)
  Glycosaminoglycan biosynthesis - keratan sulfate (map00533)
  Metabolic pathways (map01100)

## Comment
  The acceptor is Galbeta1,3GalNAc-R, where R is H, a threonine or serine residue in a glycoprotein, or a glycolipid. Lactose can also act as acceptor. May be identical with EC 2.4.3.2 beta-D-galactosyl-(1->3)-N-acetyl-beta-D-galactosaminide alpha-2,3-sialyltransferase.

## Orthologs
  beta-galactoside alpha-2,3-sialyltransferase (sialyltransferase 4C) (ST3GAL4, K03494): human ST3GAL4
  beta-galactoside alpha-2,3-sialyltransferase (sialyltransferase 4B) (ST3GAL2, K03368): human ST3GAL2
  beta-galactoside alpha-2,3-sialyltransferase (sialyltransferase 4A) (ST3GAL1, K00780): human ST3GAL1

## History
  EC 2.4.3.4 created 1984 as EC 2.4.99.4, modified 1986, transferred 2022 to EC 2.4.3.4

## References
  Rearick JI et al. Enzymatic characterization of beta D-galactoside alpha2 leads to 3 sialyltransferase from porcine submaxillary gland. J Biol Chem 254:4444-51 (1979) PMID:438198
  Sadler JE et al. Purification to homogeneity of a beta-galactoside alpha2 leads to 3 sialyltransferase and partial purification of an alpha-N-acetylgalactosaminide alpha2 leads to 6 sialyltransferase from porcine submaxillary glands. J Biol Chem 254:4434-42 (1979) PMID:438196
